tepoxalin
Rattus norvegicus, Comparative Toxicogenomics Database, MeSH C073135

Tepoxalin results in decreased activity of protein:
- Alox5 (PMID 9223651)

Interactions in context:
- [tepoxalin results in decreased activity of ALOX5 protein] inhibits the reaction [Indomethacin results in increased abundance of Leukotriene B4] (PMID 9223651)
